ATP:dephospho-CoA 3'-phosphotransferase
KEGG reaction R00130

[Equation]
ATP + Dephospho-CoA <=> ADP + CoA

[Compounds]
  ATP (C00002, C10H16N5O13P3)
  ADP (C00008, C10H15N5O10P2)
  CoA (C00010, C21H36N7O16P3S)
  Dephospho-CoA (C00882, C21H35N7O13P2S)

[Substrate-product pairs]
  ATP / ADP (RC00002)
  CoA / Dephospho-CoA (RC00078)

[Pathways]
  Pantothenate and CoA biosynthesis (map00770)
  Metabolic pathways (map01100)
  Biosynthesis of cofactors (map01240)

[Modules]
  Coenzyme A biosynthesis, pantothenate => CoA (M00120)

[Enzymes]
  dephospho-CoA kinase (EC 2.7.1.24)

[Orthologs]
  dephospho-CoA kinase (coaE, K00859): budding yeast CAB5; Arabidopsis ATCOAE; E. coli coaE
  phosphopantetheine adenylyltransferase / dephospho-CoA kinase (COASY, K02318): human COASY

[Cross-references]
  RHEA: 18248
